MNXR123245: RXN0-5285.c

Reaction: L-idarate = D-glucarate
Mass and charge balanced.
EC numbers: 5.1.2; 5.1.2.-

The same reaction in each source database:
- MetaCyc RXN0-5285: L-idarate <=> D-glucarate
- Rhea 35619: L-idarate = D-glucarate
- ModelSEED rxn26300 (RXN0-5285.c): L-idarate = Glucarate
